Pathway analysis using GRB2, a significantly connected and downregulated protein as the focus
A preliminary, prospective study of peripheral neuropathy and cognitive function in patients with breast cancer during taxane therapy. Eiman Y. Ibrahim, et al. PLoS One. 2022;17(10):e0275648. PMC9543876, F5

GRB2 was found to have the largest number of connections with the other proteins shown in . The image of GRB2 related neighbors was generated using CPA and GeneMania. The pathway map (results with p < 0.0001) is shown along with functional pathway results which include Fc receptor signaling pathway, axoneogenesis, neuron projection guidance, inositol lipid-mediated signaling, and neutrophin receptor binding.

Text mining of the figure suggests these Homo sapiens genes: FRK, WAS, ITCH, ROS1, LAT, PTPRE, LRRK1, GAREM1, PTK2, GAB2, GRB2, SHC1, KIT, ABL1, CBLB, PTPN23, ERBB2, PTPRA, AR
